Ortholog: minor fimbrial subunit
KEGG ortholog K07350
Symbol: fimH

## Genes in model organisms
- Escherichia coli K-12 MG1655: fimH
